A mathematical model


Rules and equations
- d(AU6)/dt = (AU6A - AU6) / BAROTC
- d(AU1)/dt = DAU / AUDMP
- PA1 = {PA - EXE if CRRFLX > 1e-07; otherwise CRRFLX}
- AUC = {0.005 * (80 - PA1) * AUC1 if PA1 < 80; 0.2 * AUC1 if PA1 < 40; otherwise 0}
- AUC2 = {O2CHMO * (80 - PO2ART) if PO2ART < 80; O2CHMO * 40 if PO2ART < 40; otherwise 0}
- AUC3 = AUC + AUC2
- AUB = {0.016667 * (160 - PA1) if PA1 < 160; 1.3336 if PA1 < 80; otherwise 0}
- A1B = (AUB - 1) * AUX + 1
- AU6A = A1B - AU4
- AU6C = AU6
- AUN = {0.04 * (40 - PA1) * AUN1 if PA1 < 40; otherwise 0}
- AULP = (15 / (PLA + PRA + PPA) - 1) * AULPM + 1
- AUEX = EXC^EXCXP
- AUTTL1 = (AUEX * AULP * (AUC3 + AU6C + AUN) - 1) * EXCML + 1
- AUTTL = {0 if AUTTL1 < 0; otherwise AUTTL1}
- DAU = AUTTL - AU1
- AUT = AUMAX - (AUMAX - 1) / exp(AUSLP * (AU1 - 1))
- AU = {AUMIN if AUT < AUMIN; otherwise AUT}
- VVR = VV9 - AU * AUL + AUL
- AUO = AU - 1
- AUH = AUO * AUV + 1
- AUR = AUO * AUS + 1
- AOM = AUO * O2A + 1
- AUM = (AUO * AUM1 + 1)^AUM2
- AVE = AUO * AUY + 1

Parameters
PA = 103.525; PO2ART = 97.0439; PLA = 2; PRA = 0.00852183; PPA = 15.6376; AU4 = -0.060024; AU6 = 1.00132; AU1 = 1.00007; VV9 = 2.51; AUL = 1.5; AULPM = 0; AUY = 0
AUV = 0.55; AUS = 1; O2A = 0.1; AUM1 = 3; AUM2 = 1; AUDMP = 0.3; AUMAX = 5; AUMIN = 0.4; AUSLP = 1.5; EXC = 1; EXCML = 0.01; EXCXP = 1
AUN1 = 0.5; MDMP = 0; BAROTC = 0.16; AUK = 0.004; AUX = 1; O2CHMO = 0.01; AUC1 = 0.3; CRRFLX = 0; EXE = 0

This is Guyton1972_Autonomics (BioModels MODEL0911270005).

Publication: PMID 4334846

This a model from the article:
Circulation: overall regulation.
Guyton AC, Coleman TG, Granger HJ. Annu Rev Physiol 1972;34:13-46 4334846 ,
Abstract:
This article is an experiment, one undertaken primarily because of the long-term belief of Dr. Victor Hall, Editor of the Annual Review of Physiology fo r many years, that physiology is, or at least should be, an analytical subject, and that a method not utilized to its fullest advantage for organizing review material is the systems analysis. Furthermore, one of the most likely areas in physiology for which a systems analysis could be of value would be in a discussion of circulatory regulation. Therefore, this article was undertaken directly at the request of the editors of the A ogy to attempt the welding togeth er of a systemsn annuaally Rsiesv ioewf coifr cPuhlaytsoiorlyregulation with a review of the current literature in this field. The systems analysis of circulatory regulation developed for this article is based on earlier, much less extensive analyses (Guyton and Coleman 1, 2); it i s illustrated in Figure 1. This analysis is comprised of 354 blocks, each of which represents one or more mathematical equations describing some physiological facet of circulatory function. In general, each of the functional blocks has been the subject of research investigation by one or many investigator s, but the analysis is based on cumulative knowledge of the circulation rather than simply on current literature. Therefore, the analysis presented here is not a review of the current literature but is a framework to show how the different regulations operate together in the overall system. Later in this review we will attempt to show some of the voids still present in our knowledge of circulatory regulation (which is perhaps the most important value of performing systems analyses), and we will discuss the current research that is attempting to fill these voids. A criticism that has often been made against systems analyses, and very justly so, is that they are usually designed to explain specific phenomena. Therefore, they too often are based on such bizarre concepts of function that they not only fail to give correct predictions (other than the specific ones for which they are designed) but, indeed, often give exactly reverse predictions. Therefore, the analysis of Figure 1 was based almost entirely on act ual experimental data, and it has been tested in computer simulations to see whether or not it can predict the animal or human results of many different types of circulatory stresses induced either experimentally or as the result of clinical abnormalities. Figures 2 through 5 present simulations of some of these experiments or clinical conditions. They will be described later in the article.
This model was taken from the CellML repository and automatically converted to SBML.
The original model was: Guyton AC, Coleman TG, Granger HJ. (2008) - version01